CENPC (centromere protein C 1)
Signalling relations curated in SPIKE. Organism: Homo sapiens.

Interacts with: MAPK14 (Y2H) [PMID 18624398]; DAXX (Y2H) [PMID 9645950, 17145710]